Causal activity model. Organism: Danio rerio.

1. activity of esr1 [PMID 39159765]
   is causally upstream of or within embryonic cranial skeleton morphogenesis [PMID 39159765]

2. activity of esr2b [PMID 39159765]
   is causally upstream of or within embryonic cranial skeleton morphogenesis [PMID 39159765]

3. activity of gper1 [PMID 39159765]
   is causally upstream of or within embryonic cranial skeleton morphogenesis [PMID 39159765]

4. activity of esr1 [PMID 39159765]
   is causally upstream of or within swimming behavior [PMID 39159765]

5. activity of esr2b [PMID 39159765]
   is causally upstream of or within swimming behavior [PMID 39159765]

6. activity of gper1 [PMID 39159765]
   is causally upstream of or within swimming behavior [PMID 39159765]

Gene products: esr1, esr2b, gper1

Model: Embryonic cranial skeleton morphogenesis enabled by esr1, esr2b and gper1 Drer